o-cresol,NADH:oxygen oxidoreductase (2,3-dihydroxylating)
KEGG reaction R03608

Equation:
o-Cresol + Oxygen + NADH + H+ <=> 2,3-Dihydroxytoluene + NAD+ + H2O

Compounds:
H2O (C00001, H2O)
NAD+ (C00003, C21H28N7O14P2)
NADH (C00004, C21H29N7O14P2)
Oxygen (C00007, O2)
H+ (C00080, H)
o-Cresol (C01542, C7H8O)
2,3-Dihydroxytoluene (C02923, C7H8O2)

Substrate-product pairs:
NADPH / NADP+ (RC00001)
o-Cresol / 2,3-Dihydroxytoluene (RC00046)

Pathways:
Toluene degradation (map00623)
Metabolic pathways (map01100)
Microbial metabolism in diverse environments (map01120)
Degradation of aromatic compounds (map01220)

Enzymes:
toluene 2-monooxygenase (EC 1.14.13.243)

Orthologs:
phenol/toluene 2-monooxygenase (NADH) P3/A3 (dmpN, poxD, K16242)
phenol/toluene 2-monooxygenase (NADH) P1/A1 (dmpL, poxB, K16243)
phenol/toluene 2-monooxygenase (NADH) P2/A2 (dmpM, poxC, K16244)
phenol/toluene 2-monooxygenase (NADH) P4/A4 (dmpO, poxE, K16245)
phenol/toluene 2-monooxygenase (NADH) P5/A5 (dmpP, poxF, K16246)
phenol/toluene 2-monooxygenase (NADH) P0/A0 (dmpK, poxA, K16249)
